Type: synthetic organic

Targets:
-  (pIC50 8.4; plasmodium falciparum 3d7; PMID 27800551)
-  (pIC50 7.7; plasmodium berghei; PMID 27800551)
-  (pIC50 7.1; plasmodium falciparum 3d7; PMID 27800551)

Ligand: OSM-S-38